The activation of arylsulfatases

Organism: Homo sapiens
Source: Reactome R-HSA-1663150

Parent pathway: Gamma carboxylation, hypusinylation, hydroxylation, and arylsulfatase activation

Sulfatase activity requires a unique posttranslational modification (PTM) of a catalytic cysteine residue into a formylglycine. This modification is impaired in patients with multiple sulfatase deficiency (MSD) due to defects in the SUMF1 (sulfatase-modifying factor 1) gene responsible for this PTM. SUMF2 can inhibit the activity of SUMF1 thereby providing a mechanism for the regulation of sulfatase activation (Ghosh 2007, Diez-Roux & Ballabio 2005).
PMID: 16124866, 17558559

Steps (the source gives no order; links and order are inferred where one step's product is used by another):

Step 1. SUMF2 binds SUMF1, inhibiting SUMF1-mediated activation of arylsulfatases
Sulfatase-modifying factor 2 (SUMF2, also called C-alpha-formylglycine-generating enzyme 2, pFGE) is the paralogue of SUMF1. While SUMF1 can modify a critical residue on arylsulfatases to confer activity to them, SUMF2 lacks this ability (Mariappan et al. 2005) and instead, SUMF2 can inhibit the action of SUMF1 by dimerising with it (Zito et al. 2005, Fraldi et al. 2008, Zito et al. 2016).
Reaction: SUMF2 + SUMF1 => SUMF1:SUMF2
Location: endoplasmic reticulum lumen
Enzyme or catalyst: SUMF2, enzyme inhibitor activity
Where:
  SUMF1:SUMF2 = complex of SUMF2, SUMF1
PMID: 18508857, 15962010, 27909074, 15708861
Followed by: step 2

Step 2. SUMF1 mediates the oxidation of cysteine to formylglycine, producing active arylsulfatases
The sulfatase-modifying factor 1 (SUMF1, also called C-alpha-formylglycine-generating enzyme, FGE) (Preusser-Kunze et al. 2005, Cosma et al. 2003, Landgrebe et al. 2003) oxidises the critical cysteine residue in arylsulfatases to an active site formylglycine (3-oxoalanine) residue thus conferring sulfatase activity (Roeser et al. 2006). Defects in SUMF1 cause multiple sulfatase deficiency (MSD) (MIM:272200), an impairment of arylsulfatase activity due to defective post-translational modification of the cysteine residue (Cosma et al. 2003, Dierks et al, 2003). This post-translational modification is thought to be highly conserved in eukaryotes (Selmer et al. 1996, von Figura et al. 1998). SUMF1 is active as either a monomer or a homodimer. A monomer is described in this reaction.
Reaction: ARS + NAD => NADH + H+ + active ARS + H2S
Location: endoplasmic reticulum lumen
Enzyme or catalyst: SUMF1, oxidoreductase activity (EC 1)
Inhibitors (-): SUMF1:SUMF2 (active unit: SUMF2)
Where:
  ARS = any of ARSA dimer, ARSB, ARSD, ARSE (ARSL), ARSF, ARSG, ARSH, ARSI, ARSJ, ARSK, STS
  ARSA dimer = complex of ARSA-B, ARSA-C
  active ARS = any of active ARSA:Ca2+, OxA-ARSB, OxA-ARSD, OxA-ARSE (ARSL), OxA-ARSF, OxA-ARSG, OxA-ARSH, OxA-ARSI, OxA-ARSJ, OxA-ARSK, OxA-STS
  active ARSA:Ca2+ = complex of OxA-ARSA(19-444), ARSA-C, Ca2+
  OxA-ARSA(19-444): with L-3-oxoalanine (Ser) at 69
  OxA-ARSB: with L-3-oxoalanine (Ser) at 91
  OxA-ARSD: with L-3-oxoalanine (Ser) at 89
  OxA-ARSE (ARSL): with L-3-oxoalanine (Ser) at 86
  OxA-ARSF: with L-3-oxoalanine (Ser) at 78
  OxA-ARSG: with L-3-oxoalanine (Ser) at 84
  OxA-ARSH: with L-3-oxoalanine (Ser) at 55
  OxA-ARSI: with L-3-oxoalanine (Ser) at 93
  OxA-ARSJ: with L-3-oxoalanine (Ser) at 122
  OxA-ARSK: with L-3-oxoalanine (Ser) at 90
  OxA-STS: with L-3-oxoalanine (Ser) at 75
  H2S = hydrosulfide
PMID: 15657036, 14563551, 12757706, 16368756, 8681943, 9699462, 12757705
Leads on, in another pathway, to: M6PR transports activated ARSA to the lysosome (in Glycosphingolipid catabolism)

Genes (13): ARSA, ARSB, ARSD, ARSF, ARSG, ARSH, ARSI, ARSJ, ARSK, ARSL, STS, SUMF1, SUMF2